Organism: Candida albicans SC5314
Source: YEASTRACT+ (part 2 of 2)
Targets: 2338 genes: 319 with DNA binding evidence, 2110 with expression evidence, 91 with both
Sign: positive means that the factor raises the gene's expression

C3_07690C_A, C3_07700W_A, C3_07760C_A, C3_07800C_A, C4_00030C_A, C4_00210W_A, C4_00260W_A, C4_00320C_A, C4_00490W_A, C4_00640W_A, C4_00690C_A, C4_00700C_A, C4_01220C_A, C4_01340W_A, C4_01820C_A, C4_01970W_A, C4_02090C_A, C4_02110W_A, C4_02160C_A, C4_02260C_A, C4_02510W_A, SLX4, C4_02620C_A, C4_02780W_A, C4_02850W_A,
C4_02860W_A, DNF3, C4_03140C_A, C4_03530W_A, C4_03720C_A, C4_03830W_A, C4_03950C_A, SAK1, C4_04560C_A, C4_04630C_A, C4_04720W_A, C4_05330C_A, C4_05620C_A, C4_05650W_A, C4_05740C_A, C4_05790W_A, C4_05820W_A, C4_05850C_A, C4_05870C_A, REV1, SYF1, C4_06680C_A, C4_06690C_A, C4_06790W_A, RVB1,
C4_06850C_A, C4_06960W_A, C4_07010C_A, C4_07060W_A, C4_07150W_A, C5_00060C_A, C5_00250C_A, C5_00260W_A, C5_00310C_A, C5_00330C_A, C5_00620W_A, C5_00850C_A, C5_00920W_A, SET5, C5_01040W_A, C5_01110W_A, C5_01230C_A, C5_01290C_A, C5_01430C_A, C5_01870W_A, C5_01960C_A, C5_02010C_A, C5_02060W_A, C5_02140C_A, C5_02210W_A,
C5_02320C_A, SRG1, C5_02400W_A, C5_02560C_A, C5_02660C_A, RUT1, C5_03150W_A, C5_03260C_A, LSM7, C5_03470C_A, C5_03530C_A, C5_03570W_A, C5_03640W_A, C5_03670C_A, C5_03710C_A, C5_03800W_A, C5_03810C_A, C5_03920C_A, C5_03930C_A, C5_04030W_A, CWC25, C5_04300C_A, C5_04350C_A, SPT4, C5_04720C_A,
C5_04910W_A, C5_04920C_A, C5_05130C_A, C5_05150C_A, C5_05250C_A, C5_05270C_A, C5_05340W_A, C5_05350W_A, C5_05360C_A, SME1, C6_00660C_A, C6_00680C_A, C6_00690W_A, C6_01040C_A, C6_01870C_A, C6_01950C_A, C6_01960W_A, C6_02230W_A, C6_02480W_A, C6_02560W_A, C6_02740W_A, C6_02790C_A, C6_02800W_A, C6_02930W_A, C6_02990W_A,
C6_03070C_A, EMF1, C6_03220W_A, CCZ1, C6_04080W_A, C6_04320C_A, C6_04420W_A, C7_00030W_A, C7_00040C_A, C7_00120W_A, C7_00130W_A, C7_00160C_A, C7_00300W_A, C7_00310C_A, C7_00340C_A, C7_00490C_A, C7_00500W_A, CTR9, C7_00590W_A, C7_00770W_A, C7_00780W_A, C7_01030C_A, C7_01040C_A, C7_01160C_A, C7_01210C_A,
FMP28, C7_01430C_A, C7_01500W_A, C7_01700W_A, C7_01940C_A, C7_02080W_A, C7_02100W_A, C7_02110W_A, C7_02120C_A, C7_02140W_A, C7_02160W_A, C7_02260W_A, C7_02450W_A, C7_02460C_A, C7_02550C_A, C7_02670W_A, C7_03030W_A, C7_03310W_A, C7_03400C_A, C7_03650W_A, C7_03820C_A, C7_03840W_A, C7_03850W_A, C7_03860W_A, C7_03970C_A,
C7_03990C_A, C7_04060W_A, ENV7, C7_04120W_A, C7_04140C_A, C7_04210C_A, C7_04260W_A, SYF2, CAC2, CAN1, CAP1, CAS5, CAT8, CCW14, CDA2, CDC14, CDC4, CFL1, CFL4, CFL5, CHR1, CHS5, CHT1, CIC1, CKA1,
CKA2, CKB1, CNB1, CNS1, CPA1, CPH2, CPR6, CR_00430C_A, CR_00460C_A, CR_00470W_A, CR_00570W_A, VHR1, CR_00880W_A, CR_01320C_A, CR_01380W_A, GPI15, CR_01600C_A, CR_01780W_A, CR_01790C_A, CR_01950W_A, CR_02060W_A, CR_02100C_A, CR_02270C_A, CR_02410W_A, CR_02460W_A,
NUE1, CR_02700W_A, CR_02770C_A, CR_02890C_A, MRP21, CR_03000C_A, CR_03080C_A, CR_03200C_A, CR_03330W_A, CR_03360W_A, CR_03430W_A, CR_03460W_A, CR_03540W_A, CR_03700C_A, CR_03740C_A, CR_03760W_A, CR_03780C_A, CR_03840C_A, CR_04150W_A, CR_04160C_A, CR_04170W_A, CR_04300W_A, CR_04310C_A, CR_04600W_A, CR_04650W_A,
CR_04680C_A, CR_04760C_A, CR_04820W_A, CR_04850C_A, CR_04880W_A, CR_05160C_A, CR_05480W_A, CR_05500C_A, CR_05880W_A, VPS75, CR_06090W_A, CR_06330C_A, CR_06450W_A, CR_06790C_A, CR_06840W_A, CR_06850C_A, ORC5, CR_06970C_A, CR_07080W_A, CR_07200W_A, CR_07220C_A, CR_07310W_A, CR_07350W_A, CR_07370W_A, SMB1,
FUN30, DBP6, CR_07760W_A, CR_07780W_A, CR_07920W_A, CR_08000C_A, CR_08350W_A, CR_08410W_A, CR_08430W_A, CR_08470W_A, CR_08500W_A, CR_08520C_A, CR_08590W_A, CR_08610W_A, CR_08620C_A, CR_08900C_A, CR_08940W_A, CR_09100C_A, CR_09110C_A, CR_09140C_A, CR_09190C_A, CR_09240C_A, CR_09570W_A, CR_09740W_A, CR_09810W_A,
CR_09830W_A, GNP2, CR_10040W_A, CR_10280W_A, CR_10290C_A, CR_10390W_A, CR_10400W_A, CR_10430C_A, CR_10440W_A, CR_10470C_A, CR_10500C_A, CR_10730C_A, CSM1, CR_10750C_A, CSH1, CSI2, CSM3, CSP37, CTA1, CTA7, CTA8, CTM1, CTP1, CUP9, CWC22,
CYM1, CYS3, CYS4, DAD2, DAL81, DBP3, DBP7, DBP8, DCK2, DCR1, DED81, DIM1, DIP2, DLD1, DLD2, DOA4, DPB4, DRG1, DRS1, DSL1, DUN1, DUR35, DUR7, DUS4, EAP1,
EBP7, ECM15, ECM17, ECM22, ECM29, ECM4, ECM42, EIF4E, ELF1, EMC9, ENA21, ENP1, ENP2, ERD1, ERG1, ERG20, ERG26, ESA1, ESC4, ESS1, EXG2, FAD3, FAL1, FAV3, FCA1,
FCY23, FET33, FGR10, FGR14, FGR23, FGR27, FMO2, FRP2, FTH1, FUM11, FUN31, FUR1, FYV5, GAL4, GAL7, GCD1, GCD6, GCD7, GCN2, GCN20, GCN3, GCN4, GCN5, GCR3, GCS1,
GCV1, GCY1, GEF2, GIR2, GLN3, GLN4, GLO2, GLR1, GLY1, GOR1, GPI13, GPT1, GRF10, GRX1, GRX3, GST1, GUS1, HAC1, HAL22, HAM1, HAP43, HAS1, HAT1, HBR1, HBR3,
HCA4, HEM1, HEX3, HGH1, HGT14, HIS3, HIS5, HMT1, HMX1, HNM4, HOL4, HOM2, HOM3, HOS1, HOS2, HPT1, HRK1, HRT1, HRT2, HSM3, HSP21, HYM1, HYR4, HYS2, IDI1,
IFA14, IFD3, IFG3, IFK2, IML1, IMP4, JIP5, KAP120, KEX2, KIN2, KIN3, KOG1, KRE30, KTI11, KTI12, LAB5, LAP4, LAS1, LDG3, LEU42, LHP1, LIP5, LKH1, LPG20, LSM6,
LTP1, LTV1, LYS1, LYS144, MAK16, MBP1, MCD1, MCM6, MSC7, MCT1, MED16, MED17, MED18, MES1, MET1, MET10, MET14, MET16, MET2, MET28, MET3, MET8, MEU1, MFG1, MHP1,
MIF2, MIS12, MLC1, MLH3, MLT1, MNN24, MPP10, MRF1, MRP17, MRS2, MRT4, MSF1, MSH2, MSI3, MSS4, MTG1, MTR10, MTR2, MVD, MXR1, NAB3, NAG3, NAM7, NAR1, NAT5,
NCB2, NCE103, NCS2, NEP1, NGT1, NIP7, NIT3, NMA111, NMD3, NOC2, NOC4, NOG1, NOP10, NOP13, NOP4, NOP6, NOP8, NPL4, NPL6, NPT1, NRG1, NSA1, NSP1, NUP188, NUP49,
OBPA, OPT8, ORC4, PAN3, PAP1, PCL5, PDC2, PDE1, PDE2, PDR16, PDR17, PDX1, PDX3, PEX3, PGA27, PGA32, PGA37, PGA41, PGA55, PHO13, PHO91, PIR1, PNC1, PNG2, POL32,
POP3, POS5, POT1-2, PR26, PRE1, PRE2, PRE3, PRE6, PRE8, PRE9, PRO1, PRP39, PRP5, PRP8, PRS1, PRS5, PRX1, PTC1, PTC6, PTP1, PUS4, PUS7, PWP1, PYC2, QCR7,
RAD16, RAD32, RAD51, RAD53, RAD54, RBE1, RBP1, RCE1, RCL1, REI1, RFC4, RHD1, RHO2, RHR2, RIB5, RIM20, RIX7, RKI1, RLI1, RMS1, RMT2, RNH35, ROD1, ROT1, RPA12,
RPA34, RPC10, RPC11, RPC19, RPC40, RPC53, RPF1, RPF2, RPL7, RPN2, RPN4, RPN5, RPR2, RPS21B, RPS22A, RPS27A, RPS30, RPT4, RPT6, RRN11, RRP15, RRP42, RRP6, RRP9, RRS1,
RSP5, RTG1, RTT101, SAC6, SAP1, SAP10, SAP98, SAS10, SAS2, SDA1, SDC1, SDS22, SEC1, SEC34, SEC72, SEF1, SEH1, SEN2, SEO1, SER1, SER2, SER33, SFH5, SGS1, SHM1,
SHY1, SIM1, SIT1, SIW14, SKI2, SKI3, SKN1, SKN2, SKP1, SLA2, SLC1, SLD1, SLY41, SMM1, SMX4, SNG3, SNL1, SNM1, SNO1, SNP3, SOL3, SOU1, SPA2, SPE1, SPE2,
SPO7, SRP54, SSU72, SSY1, SSZ1, STB3, STE11, STR2, SUA71, SUI2, SUL2, SUP35, SUV3, TAF14, TCP1, TEL1, TFA1, TFB3, TFC4, TFG1, TFS1, THR1, TIF11, TIF35, TIF4631,
TIP1, TIP20, TPS1, TPS3, TPT1, TRK1, TRM1, TRM2, TRP2, TRP3, TRP4, TRP5, TRX2, TRY2, TRY3, TRY6, TSR1, TSR2, TTR1, TYS1, UAP1, UBA4, UBP1, UGA33, UGA4,
ULP1, ULP3, URA4, URA5, URE2, URK1, USO6, UTP18, UTP21, UTP22, UTP4, UTP5, UTP8, UTP9, VID27, VPS2, VPS33, VPS34, WAR1, XUT1, YBL053, YBP1, YCF1, YHB4, YIM1,
YMC2, YMX6, YPD1, YPT53, YTM1, YVH1, ZCF10, ZCF13, ZCF17, ZCF2, ZCF20, ZCF30, ZCF5, ZCF8, ZPR1, ZWF1

Microarray analysis - TF Over-expression vs WT (indirect evidence; PMID 23855748). Strain AHY136. Condition: Grown on synthetic complete media supplemented with 100 μg/mL uridine and 2% glucose at 25°C. Transcription factor gene overexpression. Genes negatively regulated (687):
ABP1, ADH1, ADH4, AGC1, AGE1, AGM1, ALG6, ALG7, ALK2, ANT1, APE3, APM1, ARA1, ARE2, ARF1, ARP4, ASH1, ASK1, ATC1, ATO10, ATO9, ATP2, ATP8, ATP9, AYR2,
BCY1, BGL22, BIO2, BMT7, BNI4, BUD31, BUD6, C1_00020C_A, C1_00030C_A, C1_00100C_A, C1_00200C_A, C1_00270W_A, C1_00410C_A, C1_00830W_A, C1_00920W_A, C1_01080W_A, C1_01250W_A, C1_01680C_A, C1_02240W_A, C1_02270C_A, C1_02380C_A, C1_02390W_A, C1_02490C_A, C1_02730W_A, C1_02780W_A,
C1_02800W_A, TCB3, C1_03540C_A, C1_04150C_A, C1_04200C_A, C1_04340C_A, C1_04440W_A, C1_04460C_A, C1_04600C_A, NEO1, C1_04820C_A, C1_04910C_A, C1_04980C_A, C1_05180C_A, C1_05210C_A, C1_05250W_A, C1_05440C_A, C1_05610W_A, C1_05830W_A, C1_05950C_A, C1_06340W_A, C1_06700W_A, C1_06840C_A, C1_06920C_A, C1_07010W_A,
C1_07040C_A, C1_07100C_A, C1_07480C_A, C1_07610C_A, C1_07650W_A, C1_07840W_A, C1_08490W_A, C1_08530W_A, C1_08780W_A, C1_08890C_A, C1_09060C_A, C1_09500W_A, C1_09780C_A, C1_09820C_A, CUB1, C1_10090C_A, C1_10140C_A, C1_10190W_A, C1_10240C_A, C1_10360C_A, C1_10980W_A, C1_11320C_A, CIS312, C1_11860W_A, C1_12070C_A,
C1_12530C_A, C1_12580W_A, C1_12740W_A, C1_12860C_A, C1_12880C_A, C1_12900W_A, C1_13060C_A, C1_13180W_A, C1_13590W_A, C1_13600W_A, C1_13750C_A, C1_13770C_A, C1_13790C_A, C1_14090W_A, C1_14630C_A, C2_00540W_A, C2_00600C_A, C2_00700W_A, C2_01310W_A, C2_01340W_A, ENT2, C2_01420C_A, C2_01490C_A, C2_01650W_A, C2_01760C_A,
C2_01870C_A, C2_01960C_A, C2_02110C_A, C2_02490C_A, C2_02500W_A, C2_02530W_A, BNA31, C2_03110W_A, C2_03340W_A, C2_03420C_A, C2_03450W_A, C2_03910C_A, C2_03950W_A, C2_03970W_A, C2_04160W_A, RIM111, CIS303, C2_04670W_A, C2_04730W_A, C2_04770W_A, C2_05820W_A, C2_06140C_A, C2_06280C_A, C2_06510W_A, C2_06530W_A,
C2_06660W_A, C2_06760C_A, C2_07390C_A, C2_07540W_A, C2_07680W_A, C2_07690W_A, C2_08030W_A, C2_08150W_A, C2_08320C_A, C2_08350C_A, C2_08450W_A, C2_08690C_A, C2_08720W_A, C2_09110C_A, C2_09620W_A, C2_09960W_A, C2_09970C_A, C2_10050W_A, C2_10300C_A, C2_10680W_A, C2_10730W_A, C2_10870W_A, C3_00030C_A, C3_00140W_A, C3_00150W_A,
C3_00160C_A, C3_00210C_A, C3_00400C_A, C3_00410C_A, C3_00590W_A, C3_00830C_A, C3_00890C_A, C3_01100W_A, C3_01190C_A, C3_01420C_A, C3_01540W_A, C3_01640C_A, SCM3, C3_01850W_A, C3_01900C_A, PMP3, C3_02290W_A, YSY6, C3_02790W_A, C3_02980C_A, C3_03190C_A, MSL5, C3_03620C_A, C3_03980C_A, C3_04630W_A,
C3_05400C_A, C3_05410W_A, C3_05510W_A, C3_05850W_A, C3_05880C_A, HAL3, C3_06040W_A, C3_06050C_A, C3_06630W_A, C3_06660C_A, C3_06700C_A, TAF12, IML3, C3_07100C_A, C3_07380W_A, C3_07850W_A, C3_07880C_A, C3_07910W_A, C4_00060W_A, C4_00080C_A, C4_00290C_A, C4_00410W_A, C4_00420C_A, C4_00910C_A, C4_00920C_A,
C4_00950C_A, SMF11, C4_01020C_A, C4_01710C_A, C4_01800W_A, C4_01860C_A, C4_02460W_A, C4_03230C_A, CPD2, AIF1, C4_03370C_A, C4_03480C_A, C4_03710C_A, C4_03880W_A, C4_03920W_A, C4_04180C_A, C4_04240C_A, C4_04250W_A, C4_04750W_A, C4_04800W_A, C4_04810C_A, C4_05250W_A, C4_05350W_A, C4_05580C_A, C4_05980C_A,
NUM11, C4_06640C_A, C4_06910W_A, C4_07040W_A, C4_07200C_A, C4_07260W_A, C5_00170W_A, C5_00580W_A, C5_01070C_A, C5_01190W_A, C5_01220W_A, C5_01550C_A, C5_01590W_A, C5_01930W_A, C5_01990W_A, C5_02040W_A, C5_02350C_A, C5_02360C_A, C5_02520W_A, C5_02680W_A, C5_03030W_A, C5_03290C_A, C5_03480C_A, C5_03850W_A, C5_03960W_A,
C5_04170W_A, C5_04260W_A, C5_04390C_A, CSU57, C5_04620C_A, C5_04870W_A, C6_00230W_A, C6_00490W_A, C6_00730W_A, C6_00810C_A, C6_01090C_A, C6_01380C_A, C6_01780C_A, C6_02090C_A, C6_02190C_A, C6_02210W_A, C6_02490C_A, C6_02680W_A, C6_02690C_A, C6_03090W_A, C6_03730C_A, C6_03800C_A, C6_03880W_A, C6_03990C_A, C6_04050W_A,
C6_04100W_A, C6_04230W_A, C6_04300W_A, C6_04340W_A, C6_04510C_A, C6_04550C_A, C7_00010C_A, C7_00190W_A, C7_00210C_A, C7_00230W_A, C7_00410C_A, C7_00420C_A, C7_00430W_A, C7_00630C_A, C7_00680W_A, C7_00840C_A, C7_01000C_A, C7_01050W_A, C7_01270C_A, C7_01400C_A, C7_01570C_A, C7_01650W_A, C7_01670W_A, C7_01710W_A, C7_02010C_A,
C7_02170C_A, C7_02470C_A, C7_02540W_A, C7_02850W_A, C7_03140W_A, C7_03230C_A, C7_03270W_A, C7_03410C_A, C7_03460W_A, C7_03560W_A, C7_03800W_A, C7_03830C_A, C7_04310C_A, CCC1, CDC21, CDC6, CDC68, CDR11, CEK2, CET1, CHC1, CHL4, CHS4, CHT4, CIP1,
CKS1, CLN3, COX15, COX2, CRC1, CRD2, CRG1, CR_00220W_A, CR_00530W_A, CR_00650W_A, CR_00660W_A, CR_00670C_A, CR_00750C_A, CR_01250C_A, CR_01260W_A, CR_01280C_A, CR_01710W_A, CR_01720W_A, BIO3, FRK1, CR_02440W_A, CR_02690W_A, CR_03130W_A, CR_03690W_A, CR_03710C_A,
CR_04610C_A, CR_04860C_A, CR_04940W_A, CR_05030W_A, CR_05360C_A, CR_05900W_A, CR_05970C_A, CR_06100C_A, CR_06250W_A, CR_06290C_A, CR_06500C_A, CR_06580W_A, CR_06690C_A, CR_06870C_A, CR_07110C_A, CR_07120C_A, CR_07250C_A, CR_07660C_A, CR_08040W_A, CR_08130W_A, CR_08190W_A, CR_08270W_A, CR_08650C_A, CR_08680C_A, CR_08710W_A,
CR_09330C_A, CR_09350C_A, CR_10120C_A, CR_10140W_A, CR_10310W_A, CSR1, CST5, CTA3, CTF5, CTR1, CWH41, CWH43, CYK3, DAD3, DAL52, DAP2, DCG1, DIE2, DLH1, DOG1, DOS2, DPM2, DUO1, DUR1,2, DUR32,
EAF6, ECI1, ECM331, EMP70, ERG24, ERG25, ERG251, ERG4, ERV29, ERV46, EXM2, FAA21, FAV2, FBP1, FCR3, FGR3, FGR6-1, FGR6-10, FIG1, FLC2, FMA1, FMT1, FOX2, FPG1, FRP3,
FRP5, FUM12, FUS1, GAP2, GAP6, GDT1, GIG1, GNA1, GPI19, GPI8, GPM2, GTR1, GUT2, GWT1, HAL9, HCM1, HGT19, HPA2, HPD1, HRQ2, HRR25, HST2, HST6, HXK1, HYU1,
ICL1, IFM1, IFR2, IFU5, IHD2, IME2, INO1, IPK1, ISA2, ISW2, JEM1, KRE5, KRE9, LAG1, LEU1, LEU4, LIP1, LIP3, LIP4, LYS142, LYS143, MAF1, MDG1, MDL2, MDS3,
MED7, MIA40, MID1, MMS22, MNL1, MNN10, MNN22, MNN26, MNN45, MNR2, C5_01700W_A, MRP8, MRPL8, MRPS9, MRS4, MRV1, MSB2, MSH3, MSM1, MSN5, MST1, MSW1, MTLALPHA1, MTLALPHA2, MVB12,
NAD1, NAD2, NAD3, NAD4, NAD4L, NAD5, NAD6, NAM2, NAP1, NCP1, NGG1, NMD5, NRG2, NTH1, OPT2, OPT4, OPT5, OPT6, OYE32, PAM17, PAPALPHA, PCD1, PCK1, PCL1, PDC11,
PDK2, PEL1, PEP1, PEX1, PEX17, PEX4, PFK2, PGA23, PGA26, PGA28, PGA38, PGA50, PGA7, PHM5, PHM7, PHO112, PIF1, PIM1, PLB5, PMT1, PMT4, POL1, POL93, POT1, POX1-3,
PPG1, PPH21, PPS1, PPT1, PRC2, PRN1, PRP13, PSD1, PSP1, PTC2, PTH1, RAD18, RAD6, RAS2, RBK1, RBT4, RCA1, RCT1, RFX2, RIM8, RLM1, RMP1, RNH1, RNY11, ROA1,
ROM2, RRD1, RSN1, RTS1, SAP5, SAP7, SAP8, SAP9, SBA1, SCT2, SCW11, SDH2, SEC12, SEC3, SEC61, SEC9, SFT2, SHE3, SIT4, SKO1, SLA1, SMC2, SMP2, SNG4, SOD3,
SOD5, SOL1, SPO22, SPO75, SPP1, SPS20, SPT10, SRB8, SSN6, STE3, STP2, STT3, STT4, SUA72, SUR2, SUT1, SWD1, SWI4, SWI6, TAF145, TAR1, TFP1, THG1, THI20, TIM21,
TIM22, TIM44, TLO16, TLO34, TLO9, TOP2, TOR1, TPS2, TRS20, TSC2, TSM1, UBC8, UGA6, UGT51C1, UME6, UTP20, VCX1, VPH1, VPH2, VPS15, VPS20, WAL1, WBP1, YHM1, YKU80,
YPT31, YVC1, ZCF1, ZCF16, ZCF28, ZCF32, ZCF6, ZFU2, ZRT2, C5_01120W_A, C4_06320C_A, CR_05040W_A

Microarray analysis - WT vs TF Deletion (indirect evidence; PMID 23855748). Strain AHY135. Condition: Grown on synthetic complete media supplemented with 100 μg/mL uridine and 2% glucose at 25°C. Transcription factor gene deletion. Genes positively regulated (128):
ADR1, ANP1, AOX2, ARF3, ASE1, BUB3, C1_01250W_A, HOT1, C1_02960C_A, C1_04560W_A, C1_06510C_A, C1_07660W_A, C1_08610C_A, C1_09070W_A, C1_09780C_A, C1_11080W_A, C1_13010W_A, C1_14270W_A, C2_00270C_A, C2_00630C_A, C2_00760C_A, C2_01650W_A, C2_01660C_A, C2_01920C_A, C2_05290C_A,
C2_05520W_A, C2_05670C_A, C2_06980W_A, C2_07430C_A, C2_08420W_A, C2_08750W_A, C2_10600W_A, C3_01900C_A, C3_02030W_A, C3_03210W_A, MSL5, C3_03930W_A, C3_04630W_A, C3_04740C_A, C3_06290W_A, C3_07850W_A, C3_07930C_A, C4_00810C_A, C4_03780C_A, C4_05350W_A, C4_05870C_A, C4_06090C_A, C4_06960W_A, C5_01000C_A, C5_02280C_A,
C5_03730W_A, C6_03070C_A, C6_03320W_A, C7_00240W_A, C7_00260C_A, C7_00310C_A, C7_00410C_A, C7_01030C_A, C7_01940C_A, C7_03280C_A, C7_03460W_A, C7_03680W_A, CAT2, CHS1, CHT4, CRG1, CR_00420W_A, GPI15, CR_01570W_A, CR_02570C_A, CR_03740C_A, CR_04730W_A, CR_04940W_A, CR_05030W_A, HRD1,
CR_06500C_A, CR_07120C_A, CTM1, DIT2, DRG1, FAV3, FLU1, GAP2, GNP3, GPM2, GRP1, GUT1, HAM1, HIP1, HMX1, HNM4, IRA2, KOG1, KTR2, LYS144, MNN14, MSH6, MST1, NDE1, NOC4,
NPL4, NRP1, OSM1, OYE22, PCL7, PMR1, PRB1, PUP3, RAD14, RPC11, SAP6, SER1, SFL1, SIT4, SNF7, SNT1, SOD5, SSU1, SSY1, STP4, SUT1, SYS1, TAC1, VPS1, XUT1,
YHB1, ZRT2, C1_13150W_A

Microarray analysis - WT vs TF Deletion (indirect evidence; PMID 23855748). Strain AHY135. Condition: Grown on synthetic complete media supplemented with 100 μg/mL uridine and 2% glucose at 25°C. Transcription factor gene deletion. Genes negatively regulated (68):
ARO10, BUD21, C1_01580W_A, C1_06410W_A, C1_06590C_A, C1_08440C_A, C1_08520C_A, C1_10230C_A, C1_11800C_A, PRP18, C2_01720C_A, C2_03950W_A, CWR1, C2_05800C_A, PPX1, C2_09910C_A, C3_01210C_A, C3_01660W_A, C3_02190C_A, C3_04420W_A, C3_06370C_A, C3_07370W_A, C3_07390C_A, C4_00740W_A, C4_00770C_A,
C4_03930C_A, C4_05400C_A, C5_03850W_A, C5_03980W_A, C5_04530W_A, C5_04990W_A, C5_05240C_A, C5_05440C_A, C6_04240W_A, C7_00040C_A, GDA100, C7_01740C_A, C7_03270W_A, CDC73, CRN1, CR_04110W_A, CR_06010W_A, CR_07910C_A, CR_08610W_A, END3, GCR3, GEA2, GLO2, LAB5, MED19,
MRP17, MRPL33, MVB12, NAG3, NOP8, NRM1, PAM17, PEX22, PFY1, PUS7, RNH1, RPD31, RRN11, SES1, SGA1, SMX4, SPC19, SWI6

Regulon: WOR1 regulon
Systematic name: C1_10150W_A
Product: transcription factor WOR1
